enabled by CDC14 Scer
GO-CAM causal activity model. Organism: Saccharomyces cerevisiae S288C.
Gene products: ATG13, CDC14

Activities:
1. protein serine/threonine phosphatase activity, enabled by CDC14 [direct assay: PMID 35238874]
   input: ATG13 [PMID 35238874]
   part of: positive regulation of autophagy (part of meiotic nuclear division) [PMID 35238874]
2. activity of CDC14 [genetic interaction: PMID 41533572]
   part of: DNA conformation change (happens during mitotic cell cycle phase) [PMID 41533572]